triacontanoyl-CoA (cpd40710) in ModelSEED biochemistry

formula C51H90N7O17P3S, charge -4; SMILES CCCCCCCCCCCCCCCCCCCCCCCCCCCCCC(=O)SCCNC(=O)CCNC(=O)[C@H](O)C(C)(C)COP(=O)([O-])OP(=O)([O-])OC[C@H]1O[C@@H](n2cnc3c(N)ncnc32)[C@H](O)[C@@H]1OP(=O)([O-])[O-]; InChIKey QKSUSCCLLRTYKE-XFQHPCEUSA-J

Synonyms: 3'-phosphonatoadenosine 5'-(3-{(3R)-3-hydroxy-2,2-dimethyl-4-[(3-{[2-(triacontanoylsulfanyl)ethyl]amino}-3-oxopropyl)amino]-4-oxobutyl} diphosphate); C30:0-CoA(4-); melissoyl-CoA; melissoyl-CoA(4-); melissoyl-coenzyme A(4-); triacontanoyl-coenzyme A(4-)

MetaCyc CPD-22007; ChEBI 76386

Formed in:
- NADPH + H+ + (2E)-triacontenoyl-CoA => NADP + triacontanoyl-CoA (rxn50953)
Consumed in:
- H+ + Malonyl-CoA + triacontanoyl-CoA <=> CoA + CO2 + 3-oxo-dotriacontanoyl-CoA (rxn51809)
- H2O + triacontanoyl-CoA => CoA + H+ + melissate (rxn60212)